Cytokine release in RAW 264.7 macrophages
Identification of signaling components required for the prediction of cytokine release in RAW 264.7 macrophages. Sylvain Pradervand, et al. Genome Biol. 2006;7(2):R11-R11. PMC1431720, Figure 7

Topologies of signaling networks leading to cytokine releases derived from PCR minimal models and ANOVA analysis. In each panel, nodes in the upper row represent ligands that significantly regulate respective cytokines (ANOVA). Nodes in the middle row represent significant pathways identified by PCR minimal models. Edges between top and middle rows represent significant signaling pathway regulation by the given ligands (ANOVA). Edges between top and bottom rows, or middle and bottom rows, represent significant participation identified by PCR minimal models. Weak activation of signaling pathways is indicated by dashed edges. Light gray: pathways demonstrated in the literature to not play any role (false positives).

Candidate Homo sapiens genes, from OCR of the figure and alias matching: IFNG, IL4R, TLR7, TLR4, TLR1, STAT1
